NOL6: pathway-derived functional interactions
Reactome functional interaction network. Organism: Homo sapiens.

- NOL6 acts on [activation, same complex, shared input] BMS1, DCAF13, DDX47, DDX49, DDX52, DHX37, EMG1, FBL, IMP3, IMP4, KRR1, MPHOSPH10, NOC4L, NOP14, NOP56, NOP58, PDCD11, PWP2, RCL1, RRP9, SNU13, TBL3, UTP11, UTP14A, UTP20, UTP25, UTP3, UTP6, WDR3, WDR36, WDR46.
- NOL6 acts on and is acted on by [activation, catalysis] XRN2.
- NOL6 acts on and is acted on by [activation, same complex, shared input] FCF1, RPS14, RPS2, RPS6, RPS7, RPS9.
- NOL6 is acted on by [activation, catalysis, same reaction] MTREX.
- NOL6 is acted on by [activation, catalysis] EXOSC10, EXOSC5.
- NOL6 is acted on by [activation, same complex, shared input] HEATR1, NOL11, UTP15, UTP4, WDR43, WDR75.
- NOL6 is acted on by [activation] BOP1, FTSJ3, NIP7, NOL12, RBM28, RPS11, RPS13, RPS15A, RPS16, RPS23, RPS24, RPS27, RPS27L, RPS28, RPS3A, RPS5, RPS8, RRP1.
- NOL6 is acted on by [catalysis] C1D, EXOSC1, EXOSC2, EXOSC3, EXOSC4, EXOSC6, EXOSC7, EXOSC8, EXOSC9, MPHOSPH6.
- NOL6 is functionally linked, without direction, to [same complex, shared input] RRP36, RRP7A, UTP18.
- NOL6 is functionally linked, without direction, to [same reaction] NCL.